Protein: ZEB2 (zinc finger E-box binding homeobox 2)
Species: Homo sapiens
Database: PhosphoSitePlus regulatory sites
Protein type: C2H2-type zinc finger protein; DNA-binding; Motility/polarity/chemotaxis; Transcription, coactivator/corepressor
UniProt: O60315

Modified sites with a known effect (2):
- K391 sumoylation: QTGLLKIkTEPLDFN | function: molecular association, regulation | process: transcription, induced | protein binding: CTBP1 (disrupted) | PMID 16061479
- K866 sumoylation: PLNLTFIkKEFSNSN | function: molecular association, regulation | process: transcription, induced | protein binding: CTBP1 (disrupted) | PMID 16061479
